EC 2.2.1.6: acetolactate synthase (BRENDA) (part 7 of 20)
Reaction: 2 pyruvate = 2-acetolactate + CO2

Inhibitors (-) (continued):
- 3-[(4,6-dimethoxypyrimidin-2-yl)oxy]-2'-fluoro-5-methylbiphenyl-2-carboxylic acid; Arabidopsis thaliana [Li 2018]
- 3-[(4,6-dimethoxypyrimidin-2-yl)oxy]-3',5'-difluoro-5-methylbiphenyl-2-carboxylic acid; Arabidopsis thaliana [Li 2018]
- 3-[(4,6-dimethoxypyrimidin-2-yl)oxy]-3'-fluoro-5-methylbiphenyl-2-carboxylic acid; Arabidopsis thaliana [Li 2018]
- 3-[(4,6-dimethoxypyrimidin-2-yl)oxy]-4',5-dimethylbiphenyl-2-carboxylic acid; Arabidopsis thaliana [Li 2018]
- 3-[(4,6-dimethoxypyrimidin-2-yl)oxy]-4'-fluoro-5-methylbiphenyl-2-carboxylic acid; Arabidopsis thaliana [Li 2018]
- 3-[(4,6-dimethoxypyrimidin-2-yl)oxy]-4'-methoxy-5-methylbiphenyl-2-carboxylic acid; Arabidopsis thaliana [Li 2018]
- 3-[(4,6-dimethoxypyrimidin-2-yl)oxy]-5-fluorobiphenyl-2-carboxylic acid; Arabidopsis thaliana [Li 2018]
- 3-[(4,6-dimethoxypyrimidin-2-yl)oxy]-5-methoxybiphenyl-2-carboxylic acid; Arabidopsis thaliana [Li 2018]
- 3-[(4,6-dimethoxypyrimidin-2-yl)oxy]-5-methyl-4'-nitrobiphenyl-2-carboxylic acid; Arabidopsis thaliana [Li 2018]
- 3-[(4,6-dimethoxypyrimidin-2-yl)oxy]-5-methylbiphenyl-2-carboxylic acid; Arabidopsis thaliana [Li 2018]
- 3-[(4,6-dimethoxypyrimidin-2-yl)oxy]biphenyl-2-carboxylic acid; Saccharomyces cerevisiae, Arabidopsis thaliana [He 2007, Li 2018]
- 3-[(4-nitrobenzoyl)oxy]quinazolin-4(3H)-one; Mycobacterium tuberculosis [Gokhale 2015]
- 3-[(4-nitrobenzoyl)oxy]quinazolin-4-one; Escherichia coli [Gokhale 2015]
- 3-Bromopyruvate (competitive to 2-oxobutanoate); Nicotiana tabacum [Lee 2002]
- 3-phosphoglycerate (noncompetitive); Leuconostoc mesenteroides [Phalip 1995]
- 4'-bromo-3-[(4,6-dimethoxypyrimidin-2-yl)oxy]-5-methylbiphenyl-2-carboxylic acid; Arabidopsis thaliana [Li 2018]
- 4'-chloro-3-[(4,6-dimethoxypyrimidin-2-yl)oxy]-5-methoxybiphenyl-2-carboxylic acid; Arabidopsis thaliana [Li 2018]
- 4'-chloro-3-[(4,6-dimethoxypyrimidin-2-yl)oxy]-5-methylbiphenyl-2-carboxylic acid; Arabidopsis thaliana [Li 2018]
- 4-(cyclopropylcarbonyl)-N-[(4,6-dimethoxypyrimidin-2-yl)carbamoyl]-1-methyl-1H-pyrazole-5-sulfonamide (i.e. K13030); Mycobacterium tuberculosis [Sohn 2008]
- 4-acetyl-N-[(4,6-dimethoxypyrimidin-2-yl)carbamoyl]-1-methyl-1H-pyrazole-5-sulfonamide (i.e. K13010); Mycobacterium tuberculosis [Sohn 2008]
- 4-oxo-2-m-tolylquinazolin-3(4H)-yl 3-fluorobenzoate (9.5% inhibition at 0.1 mM); Mycobacterium tuberculosis [Lu 2015]
- 4-oxo-2-m-tolylquinazolin-3(4H)-yl 3-methylbenzoate (10.5% inhibition at 0.1 mM); Mycobacterium tuberculosis [Lu 2015]
- 4-oxo-2-m-tolylquinazolin-3(4H)-yl 4-chlorobenzoate (no inhibition at 0.1 mM); Mycobacterium tuberculosis [Lu 2015]
- 4-oxo-2-m-tolylquinazolin-3(4H)-yl 4-methylbenzoate (33% inhibition at 0.1 mM); Mycobacterium tuberculosis [Lu 2015]
- 4-oxo-2-m-tolylquinazolin-3(4H)-yl benzoate (40.5% inhibition at 0.1 mM); Mycobacterium tuberculosis [Lu 2015]
- 4-oxo-2-m-tolylquinazolin-3(4H)-yl-3-(trifluoromethyl)benzoate (9.5% inhibition at 0.1 mM); Mycobacterium tuberculosis [Lu 2015]
- 4-oxo-2-o-tolylquinazolin-3(4H)-yl 3-fluorobenzoate (30% inhibition at 0.1 mM); Mycobacterium tuberculosis [Lu 2015]
- 4-oxo-2-phenylquinazolin-3(4H)-yl 2-methylbenzoate (16.5% inhibition at 0.1 mM); Mycobacterium tuberculosis [Lu 2015]
- 4-oxo-2-phenylquinazolin-3(4H)-yl 3-chlorobenzoate (80.5% inhibition at 0.1 mM); Mycobacterium tuberculosis [Lu 2015]
- 4-oxo-2-phenylquinazolin-3(4H)-yl 3-fluorobenzoate (26% inhibition at 0.1 mM); Mycobacterium tuberculosis [Lu 2015]
- 4-oxo-2-phenylquinazolin-3(4H)-yl 3-methoxybenzoate (27% inhibition at 0.1 mM); Mycobacterium tuberculosis [Lu 2015]
- 4-oxo-2-phenylquinazolin-3(4H)-yl 3-methylbenzoate (4% inhibition at 0.1 mM); Mycobacterium tuberculosis [Lu 2015]
- 4-oxo-2-phenylquinazolin-3(4H)-yl 3-nitrobenzoate (91.5% inhibition at 0.1 mM); Mycobacterium tuberculosis [Lu 2015]
- 4-oxo-2-phenylquinazolin-3(4H)-yl 4-chlorobenzoate (7.5% inhibition at 0.1 mM); Mycobacterium tuberculosis [Lu 2015]
- 4-oxo-2-phenylquinazolin-3(4H)-yl 4-methylbenzoate (18% inhibition at 0.1 mM); Mycobacterium tuberculosis [Lu 2015]
- 4-oxo-2-phenylquinazolin-3(4H)-yl benzoate (20.5% inhibition at 0.1 mM); Mycobacterium tuberculosis [Lu 2015]
- 5-amino-2-[(4,6-dimethoxypyrimidin-2-yl)oxy]benzoic acid; Saccharomyces cerevisiae [He 2007]
- 5-benzyl-2-[(4,6-dimethoxypyrimidin-2-yl)oxy]benzoic acid; Saccharomyces cerevisiae [He 2007]
- 5-bromo-2-([[(2-chlorophenyl)sulfonyl]carbamoyl]amino)pyrimidin-4-yl benzoate; Escherichia coli [Yu 2007]
- 5-bromo-2-[(4,6-dimethoxypyrimidin-2-yl)oxy]benzoic acid; Saccharomyces cerevisiae [He 2007]
- 5-chloro-1-(4-chlorophenyl)-3-methyl-N-((4-(trifluoromethoxy)phenyl)sulfonyl)-1H-pyrazole-4-carboxamide; Arabidopsis thaliana [Lv 2018]
- 5-chloro-1-(4-chlorophenyl)-3-methyl-N-(phenylsulfonyl)-1H-pyrazole-4-carboxamide; Arabidopsis thaliana [Lv 2018]
- 5-chloro-1-(4-chlorophenyl)-3-methyl-N-tosyl-1H-pyrazole-4-carboxamide; Arabidopsis thaliana [Lv 2018]
- 5-chloro-1-(4-chlorophenyl)-N-((4-chlorophenyl)sulfonyl)-3-methyl-1H-pyrazole-4-carboxamide; Arabidopsis thaliana [Lv 2018]
- 5-chloro-1-(4-chlorophenyl)-N-((4-methoxyphenyl)-sulfonyl)-3-methyl-1H-pyrazole-4-carboxamide (73% inhibition at 100 mg/l); Arabidopsis thaliana [Lv 2018]
- 5-chloro-1-(4-fluorophenyl)-3-methyl-N-((4-(trifluoromethoxy)phenyl)sulfonyl)-1H-pyrazole-4-carboxamide; Arabidopsis thaliana [Lv 2018]
- 5-chloro-1-(4-fluorophenyl)-3-methyl-N-(phenylsulfonyl)-1H-pyrazole-4-carboxamide; Arabidopsis thaliana [Lv 2018]
- 5-chloro-1-(4-fluorophenyl)-3-methyl-N-tosyl-1H-pyrazole-4-carboxamide; Arabidopsis thaliana [Lv 2018]
- 5-chloro-1-(4-fluorophenyl)-N-((4-methoxyphenyl)-sulfonyl)-3-methyl-1H-pyrazole-4-carboxamide; Arabidopsis thaliana [Lv 2018]
- 5-chloro-2-[(4,6-dimethoxypyrimidin-2-yl)oxy]benzoic acid; Saccharomyces cerevisiae [He 2007]
- 5-chloro-3-[(4,6-dimethoxypyrimidin-2-yl)oxy]biphenyl-2-carboxylic acid; Arabidopsis thaliana [Li 2018]
- 5-chloro-3-methyl-1-(p-tolyl)-N-((4-(trifluoromethoxy)-phenyl)sulfonyl)-1H-pyrazole-4-carboxamide; Arabidopsis thaliana [Lv 2018]
- 5-chloro-3-methyl-1-(p-tolyl)-N-tosyl-1H-pyrazole-4-carboxamide; Arabidopsis thaliana [Lv 2018]
- 5-chloro-3-methyl-1-phenyl-N-((4-(trifluoromethoxy)phenyl)-sulfonyl)-1H-pyrazole-4-carboxamide (81% inhibition at 100 mg/l); Arabidopsis thaliana [Lv 2018]
- 5-chloro-3-methyl-1-phenyl-N-(phenylsulfonyl)-1H-pyrazole-4-carboxamide; Arabidopsis thaliana [Lv 2018]
- 5-chloro-3-methyl-1-phenyl-N-tosyl-1H-pyrazole-4-carboxamide; Arabidopsis thaliana [Lv 2018]
- 5-chloro-3-methyl-N-(phenylsulfonyl)-1-(p-tolyl)-1H-pyrazole-4-carboxamide; Arabidopsis thaliana [Lv 2018]
- 5-chloro-N-((4-chlorophenyl)sulfonyl)-1-(4-fluorophenyl)-3-methyl-1H-pyrazole-4-carboxamide; Arabidopsis thaliana [Lv 2018]
- 5-chloro-N-((4-chlorophenyl)sulfonyl)-3-methyl-1-(p-tolyl)-1H-pyrazole-4-carboxamide; Arabidopsis thaliana [Lv 2018]
- 5-chloro-N-((4-chlorophenyl)sulfonyl)-3-methyl-1-phenyl-1H-pyrazole-4-carboxamide (65% inhibition at 100 mg/l); Arabidopsis thaliana [Lv 2018]
- 5-chloro-N-((4-methoxyphenyl)sulfonyl)-3-methyl-1-(p-tolyl)-1H-pyrazole-4-carboxamide; Arabidopsis thaliana [Lv 2018]
- 5-chloro-N-((4-methoxyphenyl)sulfonyl)-3-methyl-1-phenyl-1H-pyrazole-4-carboxamide; Arabidopsis thaliana [Lv 2018]
- 5-cyano-2-[(4,6-dimethoxypyrimidin-2-yl)oxy]benzoic acid; Saccharomyces cerevisiae [He 2007]
- 6,6'-disulfanediyldipyridine-3-carboxylic acid (inhibition profile and inhibition of root growth, overview); Brassica rapa subsp. oleifera [Wang 2007]
- 8-(4,6-dimethoxypyrimidin-2-yloxy)-4-methylphthalazin-1(2H)-one; Arabidopsis thaliana [Li 2006]
- 8-[(4,6-dimethoxypyrimidin-2-yl)oxy]-4-methylphthalazin-1(2H)-one; Saccharomyces cerevisiae [He 2007]
- [1,2,4]triazolo[1,5-a]pyrimidine-2-sulfonamide (a triazolopyrimidine derivative herbicide, no inhibition of mutant R372S/F373P/D374V/D375E/R376Y); Nicotiana tabacum [Le 2005b]
- [1,2,4]triazolo[1,5-a]pyrimidine-2-sulfonamide (a triazolopyrimidine derivative herbicide, wild-type enzyme IC50: 0.0293 mM); Nicotiana tabacum [Le 2005c]
- [5-bromo-2-[([[2-(1-methoxyethenyl)phenyl]sulfonyl]carbamoyl)amino]pyrimidin-4-yl]methyl prop-2-enoate; Escherichia coli [Yu 2007]
- Ag+ (0.1 mM, 98% residual activity); Enterobacter cloacae [Kaushal 2003]
- ATP (noncompetitive); Leuconostoc mesenteroides [Phalip 1995]
- AVS-2087; Haemophilus influenzae [Choi 2007a]
- bensulfuron; Arabidopsis thaliana, Poa annua [Brosnan 2016]
- bensulfuron methyl; Mycobacterium tuberculosis [Gokhale 2015]
- bensulfuron-methyl (a sulfonylurea herbicide; mutant W548L/S627I, 22% inhibition at 0.1 nM); Oryza sativa [Kawai 2007]
- benzaldehyde (inhibits isozyme AHAS II, not isozyme AHAS I); Escherichia coli [Vinogradov 2006]
- bispyribac; Arabidopsis thaliana, Poa annua, Oryza sativa Indica Group [Brosnan 2016, Qu 2017, Li 2018, Piao 2018]
- bispyribac (about 58% enzyme inhibition after 2 h at enzyme:inhibitor ratio of 10:1); Arabidopsis thaliana [Garcia 2017b]
- bispyribac-sodium; Arabidopsis thaliana, Saccharomyces cerevisiae, Oryza sativa Japonica Group [Garcia 2017a, Fang 2020]
- bispyribac-sodium (a pyrimidinyl carboxy herbicide); Oryza sativa [Okuzaki 2007]
- bispyribac-sodium (almost no effect on the mutant W548L/S627I even at 100 mM, which is an approximately 10000fold higher concentration than the concentration required for 50% inhibition of the wild-type; a pyrimidinylcarboxylate herbicide); Oryza sativa [Kawai 2007]
- bispyribacsodium; Schoenoplectiella juncoides [Uchino 2007b]
- branched-chain amino acids (feedback inhibition, differential inhibition of isozymes, overview); Escherichia coli [McCourt 2005]
- Cadre (an imidazole herbicide, no inhibition of mutant R372S/F373P/D374V/D375E/R376Y); Nicotiana tabacum [Le 2005b]
- Cadre (an imidazole herbicide, wild-type enzyme IC50: 0.0041 mM); Nicotiana tabacum [Le 2005c]
- Cadre (an imidazolinone herbicide); Bacillus anthracis [Choi 2007b]
- Cadre (imidazolinone); Hordeum vulgare [Chong 1997]
- Cadre (imidazolinone inhibitor); Nicotiana tabacum [Yoon 2010]
- chlorimuron ethyl; Escherichia coli, Saccharomyces cerevisiae, Mycobacterium tuberculosis, Arabidopsis thaliana [Hill 1997, He 2007, Gokhale 2015, Garcia 2017a]
- chlorimuron ethyl (IC50: 0.009 mM, over 80% inhibition at 0.04 mM); Mycobacterium tuberculosis [Choi 2006]
- chlorimuron ethyl (a sulfonylurea derivative herbicide); Mycobacterium tuberculosis [Baig 2013]
- chlorimuron ethyl (a sulfonylurea herbicide); Brassica rapa subsp. oleifera [Wang 2007]
- chlorimuron ethyl (a sulfonylurea herbicide, complex inhibition, binding structure, overview); Arabidopsis thaliana [Duggleby 2008]
- chlorimuron ethyl (a sulfonylurea herbicide, complex inhibition, overview); Brassica napus, Gossypium hirsutum, Helianthus annuus, Nicotiana tabacum [Duggleby 2008]
- chlorimuron ethyl (about 90% enzyme inhibition after 2 h at enzyme:inhibitor ratio of 10:1); Arabidopsis thaliana [Garcia 2017b]
- chlorimuron-ethyl (binding conformation); Escherichia coli [Yu 2007]
- chlorimuron-methyl; Oryza sativa Japonica Group [Fang 2020]
- chlorimuronethyl (noncompetitive, lowest total interaction energy and highest MolDock score of 140054 kcal/mol and -141.52, respectively, of the compounds analyzed); Bacillus anthracis [Kalme 2008]
- chlorsulfuron; Arabidopsis thaliana, Brassica napus, Gossypium hirsutum, Helianthus annuus, Nicotiana tabacum, Amaranthus retroflexus, Digitaria adscendens, Echinochloa crus-galli, Saccharomyces cerevisiae, Oryza sativa Indica Group [Duggleby 2008, Wei 2017, Garcia 2017a, Qu 2017, Piao 2018]
- chlorsulfuron (a sulfonylurea herbicide); Oryza sativa [Kawai 2007]
- chlorsulphuron; Arabidopsis thaliana, Escherichia coli, Brassica napus, Triticum aestivum [Chang 1997a, Hill 1997, Bekkaoui 1993, Southan 1996]
- chlorsulphuron (inhibition of the enzyme from Arabidopsis thaliana and of the enzyme expressed in E. coli); Arabidopsis thaliana [Singh 1992]
- Co2+ (0.1 mM, 44% residual activity); Enterobacter cloacae [Kaushal 2003]
- EDTA; Lactococcus lactis [Snoep 1992]
- EDTA (20 mM, no residual activity); Leuconostoc lactis [Carroll 1999]
- EDTA (dialysis against EDTA leads to an irreversible loss of activity); Haloferax volcanii [Vyazmensky 2000]
- ethyl 2-([(4,6-dimethoxypyrimidin-2-yl)carbamoyl]sulfamoyl)benzoate (compound binds within a pocket of the enzyme formed by amino acid residues Met351, Asp375, Arg377, Gly509, Met570 and Val571); Escherichia coli [Roy 2009]
- ethyl 2-([(4-chloro-6-methoxypyrimidin-2-yl)carbamoyl]sulfamoyl)benzoate (compound binds within a pocket of the enzyme formed by amino acid residues Met351, Asp375, Arg377, Gly509, Met570 and Val571); Escherichia coli [Roy 2009]
- ethyl 2-([[5-bromo-4-(bromomethyl)pyrimidin-2-yl]carbamoyl]sulfamoyl)benzoate; Escherichia coli [Yu 2007]
- ethyl 2-([[5-bromo-4-(ethoxymethyl)pyrimidin-2-yl]carbamoyl]sulfamoyl)benzoate; Escherichia coli [Yu 2007]
- ethyl 2-([[5-bromo-4-(methoxymethyl)pyrimidin-2-yl]carbamoyl]sulfamoyl)benzoate; Escherichia coli [Yu 2007]
- ethyl 2-[([4-[(acryloyloxy)methyl]-5-bromopyrimidin-2-yl]carbamoyl)sulfamoyl]benzoate; Escherichia coli [Yu 2007]
- ethyl 2-[(pyrimidin-2-ylcarbamoyl)sulfamoyl]benzoate; Escherichia coli [Yu 2007]
- ethyl 2-[[(4,6-dimethoxypyrimidin-2-yl)carbamoyl]sulfamoyl]benzoate; Escherichia coli [Yu 2007]
- ethyl 2-[[(4,6-dimethylpyrimidin-2-yl)carbamoyl]sulfamoyl]benzoate; Escherichia coli [Yu 2007]
- ethyl 2-[[(4-chloro-6-methoxypyrimidin-2-yl)carbamoyl]sulfamoyl]benzoate; Escherichia coli [Yu 2007]
- ethyl 2-[[(4-chloro-6-methylpyrimidin-2-yl)carbamoyl]sulfamoyl]benzoate; Escherichia coli [Yu 2007]
- ethyl 2-[[(4-methylpyrimidin-2-yl)carbamoyl]sulfamoyl]benzoate; Escherichia coli [Yu 2007]
- ethyl 2-[[(5-bromo-4,6-dimethoxypyrimidin-2-yl)carbamoyl]sulfamoyl]benzoate; Escherichia coli [Yu 2007]
- ethyl 2-[[(5-bromo-4,6-dimethylpyrimidin-2-yl)carbamoyl]sulfamoyl]benzoate; Escherichia coli [Yu 2007]
- ethyl 2-[[(5-bromo-4-chloro-6-methoxypyrimidin-2-yl)carbamoyl]sulfamoyl]benzoate; Escherichia coli [Yu 2007]
- ethyl 3-[(4,6-dimethoxypyrimidin-2-yl)oxy]-5-methyl[1,1'-biphenyl]-2-carboxylate; Arabidopsis thaliana [Li 2018]
- ethyl 4-chloro-2-[[(4-methylpyrimidin-2-yl)carbamoyl]sulfamoyl]benzoate; Mycobacterium tuberculosis [Gokhale 2015]
- FAD (0.01 mM, 92% inhibition); Enterobacter cloacae [Kaushal 2003]
- florasulam; Arabidopsis thaliana, Poa annua, Saccharomyces cerevisiae, Papaver rhoeas [Brosnan 2016, Garcia 2017a, Scarabel 2015]
- florasulam (inhibitor of wild-type enzyme, poor inhibition of the P197E mutant enzyme); Myosoton aquaticum [Liu 2015]
- flucarbazone; Setaria viridis, Arabidopsis thaliana, Poa annua [Laplante 2009, Brosnan 2016]
- flucarbazone-sodium; Oryza sativa Japonica Group [Fang 2020]
- flumetsulam; Arabidopsis thaliana [Qu 2017, Li 2018]
- flumetsulam (herbicide-resistant enzyme variant from Pseudomonas sp. Lm10 shows 6.5fold higher resistance than the sensitive variant from Pseudomonas putida KT2440); Pseudomonas sp. [Lang 2011]
- foramsulfuron; Arabidopsis thaliana, Poa annua [Brosnan 2016]
- glyoxylate (isozyme AHAS II); Escherichia coli [Vinogradov 2005]
- Hg2+ (0.1 mM, 43% residual activity); Enterobacter cloacae [Kaushal 2003]
- Hydroxypyruvate (progressive inactivation of enzyme with kinetics of suicide inhibition, mechanism); Escherichia coli [Duggleby 2005]
- Ile; Methanococcus maripaludis, Methanococcus voltae, Pseudomonas aeruginosa, Bacillus sp. (in: Bacteria), Thermus aquaticus, Brassica napus, Triticum aestivum [Xing 1987, Arfin 1973a, Chin 1973, Bekkaoui 1993, Southan 1996]
- Ile (1 mM, 50% inhibition); Serratia marcescens [Yang 1993]
- Ile (5 mM, 32% inhibition); Euglena gracilis [Oda 1982]
- Ile (enzyme form AHS I is inhibited. Enzyme form AHS II is not inhibited); Zea mays [Singh 1988a]
- Ile (inhibition of isoenzyme I, no inhibition of isoenzyme II); Salmonella enterica subsp. enterica serovar Typhimurium [DeFelice 1982]
- Ile (insensitive to); Arabidopsis thaliana [Chang 1997a]
- Ile (isoenzyme AHS I is sensitive to feed-back inhibition, isoenzyme AHS II is insensitive); Escherichia coli [Blatt 1972]
- Ile (less potent, noncompetitive); Schizosaccharomyces pombe [McDonald 1973]
- Ile (mild inhibition of isoenzyme I and III); Escherichia coli [DeFelice 1982]
- Ile (no inhibition); Methanococcus aeolicus, Serratia marcescens [Xing 1987, Joo 1998]
- Ile (slight); Hordeum vulgare [Chong 1997]
- imazamox; Arabidopsis thaliana, Poa annua, Papaver rhoeas, Oryza sativa Indica Group [Brosnan 2016, Scarabel 2015, Piao 2018]
- imazapyr; Arabidopsis thaliana, Escherichia coli, Triticum aestivum, Bacillus anthracis, Mycobacterium tuberculosis, Poa annua, Saccharomyces cerevisiae [Chang 1997a, Hill 1997, Southan 1996, Kalme 2008, Gokhale 2015, Brosnan 2016, Garcia 2017a]
- imazapyr (a imidazolinone herbicide, complex inhibition, overview); Nicotiana tabacum [Duggleby 2008]
- imazapyr (an imidazolinon herbicide; mutant W548L/S627I, 27% inhibition at 0.1 nM); Oryza sativa [Kawai 2007]
- imazapyr (an imidazolinone herbicide); Brassica rapa subsp. oleifera [Wang 2007]
- imazapyr (an imidazolinone herbicide, complex inhibition, overview); Arabidopsis thaliana, Brassica napus, Gossypium hirsutum, Helianthus annuus [Duggleby 2008]
- imazapyr (enzyme form AHS I and AHS II); Zea mays [Singh 1988a]
- imazapyr (i.e. 2-(4-isopropyl-4-methyl-5-oxo-2-imidazolin-2-yl)nicotinic acid); Nicotiana tabacum [Karim 2006]
- imazapyr (residues A96, P171, A179, W548, and S627 participate in binding, their mutation commonly confers resistance); Oryza sativa Japonica Group [Buffon 2020]
- imazapyr (slow, tight-binding inhibitor); Zea mays [Muhitch 1987]
- imazaquin; Triticum aestivum, Escherichia coli, Mycobacterium tuberculosis, Arabidopsis thaliana, Poa annua, Saccharomyces cerevisiae [Southan 1996, Gokhale 2015, Brosnan 2016, Garcia 2017a, Qu 2017]
- imazaquin (1 mM, 50% inhibition); Serratia marcescens [Yang 1997]
- imazaquin (a imidazolinone herbicide, complex inhibition, overview); Nicotiana tabacum [Duggleby 2008]
- imazaquin (about 20% enzyme inhibition after 2 h at enzyme:inhibitor ratio of 10:1, about 85% enzyme inhibition after 2 days at enzyme:inhibitor ratio of 1000:1); Arabidopsis thaliana [Garcia 2017b]
- imazaquin (an imidazolinon herbicide); Oryza sativa [Kawai 2007]
- imazaquin (an imidazolinone herbicide, complex inhibition, binding structure, overview); Arabidopsis thaliana [Duggleby 2008]
- imazaquin (an imidazolinone herbicide, complex inhibition, overview); Brassica napus, Gossypium hirsutum, Helianthus annuus [Duggleby 2008]
- imazaquin (residues A96, P171, A179, W548, and S627 participate in binding, their mutation commonly confers resistance); Oryza sativa Japonica Group [Buffon 2020]
- imazaquin (uncompetitive); Bacillus anthracis [Kalme 2008]
- imazaquinammonium; Schoenoplectiella juncoides [Uchino 2007b]
- imazethapyr; Triticum aestivum, Setaria viridis, Escherichia coli, Mycobacterium tuberculosis, Arabidopsis thaliana, Saccharomyces cerevisiae, Raphanus sativus, Oryza sativa Indica Group, Oryza sativa Japonica Group [Southan 1996, Laplante 2009, Gokhale 2015, Garcia 2017a, Vercellino 2018, Piao 2018, Fang 2020]
- imazethapyr (herbicide-resistant enzyme variant from Pseudomonas sp. Lm10 shows 12.6fold higher resistance than the sensitive variant from Pseudomonas putida KT2440); Pseudomonas sp. [Lang 2011]
- imazethapyr (inhibitor of wild-type enzyme, poor inhibition of the P197E mutant enzyme); Myosoton aquaticum [Liu 2015]
- imazethapyr (residues A96, P171, A179, W548, and S627 participate in binding, their mutation commonly confers resistance); Oryza sativa Japonica Group [Buffon 2020]
- imazosulfuron (60-80% inhibition at 0.1-100 mM imazosulfuron; no or poor inhibition of resistant mutant enzyme, IC50 values in different plant accessions, overview; no or poor inhibition of resistant mutant enzyme, IC50 values in different plant accessions, overview); Schoenoplectiella juncoides [Yamato 2013]
- imazosulfuron (a sulfonylurea herbicide); Oryza sativa [Kawai 2007]
- imazosulfuron (sulfonylurea-resistant biotype, 50% inhibition above 3000 nM, sulfonylurea-susceptible biotype, 50% inhibition at 15 nM); Schoenoplectiella juncoides [Tanaka 2003]
- imidazolinone; Nicotiana tabacum, Myosoton aquaticum [Karim 2006, Liu 2015]
- imidazolinones (potent); Zea mays [Shaner 1984]
- imidazolinones (the imidazolinones behave as non-competitive or uncompetitive inhibitors); Escherichia coli [Chipman 2006]
- iodosulfuron; Alopecurus myosuroides [Gardin 2015]
- isoleucine (1 mM, about 90% residual activity in both sulfonylurea-susceptible and sulfonylurea-resistant biotype); Schoenoplectiella juncoides [Tanaka 2003]
- isoleucine (feedback inhibition); Mycobacterium tuberculosis, Pseudomonas aeruginosa, Saccharomyces cerevisiae, Salmonella enterica subsp. enterica serovar Typhimurium [Gokhale 2015]
- isoleucine (feedback inhibition of wild-type enzyme about 50% at 10 mM, M8 and M13 mutants are resistant); Corynebacterium glutamicum [Elisakova 2005]
- isoleucine (feedback inhibition; feedback inhibition; feedback inhibition); Escherichia coli [Gokhale 2015]
- isoniazid; Mycobacterium avium, Mycobacterium kansasii, Mycobacterium tuberculosis, Mycobacteroides abscessus [Sohn 2008, Lu 2015]
- K12147; Mycobacterium avium, Mycobacterium kansasii, Mycobacteroides abscessus [Sohn 2008]
- K13010; Mycobacterium avium, Mycobacterium kansasii, Mycobacteroides abscessus [Sohn 2008]
- K13030; Mycobacterium avium, Mycobacterium kansasii, Mycobacteroides abscessus [Sohn 2008]
- KHG20612; Haemophilus influenzae [Choi 2007a]
- KHG20612 (inhibition kinetics and antimycobacterial activity, overview); Mycobacterium tuberculosis [Choi 2005]
- KHG20612 (strong inhibition); Mycobacterium tuberculosis [Gokhale 2015]
- KIH-6127 (i.e. pyriminobac-methyl); Arabidopsis thaliana [Li 2006]
- KSW30191; Haemophilus influenzae [Choi 2007a]
- L-2-aminobutanoate (5 mM, 21% inhibition); Euglena gracilis [Oda 1982]

References:
[Singh 1988a] Singh, B.K.; Stidham, M.A.; Shaner, D.L. Separation and characterization of two forms of acetohydroxy acid synthase from black mexican sweet corn cells (1988), J. Chromatogr., 444, 251-261.
[Xing 1987] Xing, R.; Whitman, W.B. Sulfometuron methyl-sensitive and -resistant acetolactate synthases of the archaebacteria Methanococcus spp. (1987), J. Bacteriol., 169, 4486-4492.
[Muhitch 1987] Muhitch, M.J.; Shaner, D.L.; Stidham, M.A. Imidazolinones and acetohydroxyacid synthase from higher plants (1987), Plant Physiol., 83, 451-456.
[Shaner 1984] Shaner, D.L.; Anderson, P.C.; Stidham, M.A. Imidazolinones. Potent inhibitors of acetohydroxyacid synthase (1984), Plant Physiol., 76, 545-546.
[Oda 1982] Oda, Y.; Nakano, Y.; Kitaoka, S. Properties and regulation of valine-sensitive acetolactate synthase from mitochondria of Euglena gracilis (1982), J. Gen. Microbiol., 128, 1211-1216.
[DeFelice 1982] DeFelice, M.; Lago, C.T.; Squires, C.H.; Calvo, J.M. Acetohydroxy acid synthase isoenzymes of Escherichia coli K12 and Salmonella typhimurium (1982), Ann. Microbiol., 133A, 251-256.
[Arfin 1973a] Arfin, S.M.; Koziell, D.A. Acetolactate synthase of Pseudomonas aeruginosa I. Purification and allosteric properties (1973), Biochim. Biophys. Acta, 321, 348-355.
[Chin 1973] Chin, N.W.; Trela, J.M. Comparison of acetohydroxy-acid synthetases from two extreme thermophilic bacteria (1973), J. Bacteriol., 114, 674-678.
[McDonald 1973] McDonald, R.A.; Satyanarayana, T.; Kaplan, J.G. Biosynthesis of branched-chain amino acids in Schizosaccharomyces pombe: properties of acetohydroxy acid synthetase (1973), J. Bacteriol., 114, 332-340.
[Blatt 1972] Blatt, J.M.; Pledger, W.J.; Umbarger, H.E. Isoleucine and valine metabolism in Escherichia coli. XX. Multiple forms of acetohydroxy acid synthetase (1972), Biochem. Biophys. Res. Commun., 48, 444-450.
[Chang 1997a] Chang, A.K.; Duggleby, R.G. Expression, purification and characterization of Arabidopsis thaliana acetohydroxyacid synthase (1997), Biochem. J., 327, 161-169.
[Hill 1997] Hill, C.H.; Pang, S.S.; Duggleby, R.G. Purification of Escherichia coli acetohydroxyacid synthase isoenzyme II and reconstitution of active enzyme from its individual pure subunits (1997), Biochem. J., 327, 891-898.
[Bekkaoui 1993] Bekkaoui, F.; Schorr, P.; Crosby, W.L. Acetolactate synthase from Brassica napus: immunological characterization and quarternary structure of the native enzyme (1993), Physiol. Plant., 88, 475-484.
[Southan 1996] Southan, M.D.; Copeland, L. Physical and kinetic properties of acetohydroxyacid synthase from wheat leaves (1996), Physiol. Plant., 98, 824-832.
[Singh 1992] Singh, B.; Szamosi, I.; Hand, J.M.; Misra, R. Arabidopsis acetohydroxyacid synthase expressed in Escherichia coli is insensitive to the feedback inhibitors (1992), Plant Physiol., 99, 812-815.
[Joo 1998] Joo, H.S.; Kim, S.S. Purification and characterization of the catabolic alpha-acetolactate synthase from Serratia marcescens (1998), J. Biochem. Mol. Biol., 31, 37-43.
[Yang 1997] Yang, J.; Kim, S. Effect of pyrimidylsalicylate on the valine sensitive acetolactate synthase purified from Serratia marcescens (1997), J. Biochem. Mol. Biol., 30, 13-17.
[Chong 1997] Chong, C.K.; Chang, S.I.; Choi, J.D. Purification and characterization of acetolactate synthase from barley (1997), J. Biochem. Mol. Biol., 30, 274-279.
[Phalip 1995] Phalip, V.; Schmitt, P.; Divies, C. Purification and characterization of the catabolic alpha-acetolactate synthase from Leuconostoc mesenteroides subsp. cremonis (1995), Curr. Microbiol., 31, 316-321.
[Snoep 1992] Snoep, J.L.; Teixeira de Mattos, M.J.; Starrenburg, M.J.C.; Hugenholtz, J. Isolation, characterization, and physiological role of the pyruvate dehydrogenase complex and alpha-acetolactate synthase of Lactococcus lactis subsp. lactis bv. diacetylactis (1992), J. Bacteriol., 174, 4838.-4841.
[Yang 1993] Yang, J.H.; Kim, S.S. Purification and characterization of the valine sensitive acetolactate synthase from Serratia marcescens ATCC 25419 (1993), Biochim. Biophys. Acta, 1157, 178-184.
[Lee 2002] Lee, B.W.; Choi, J.D.; Yoon, M.Y. Steady-state kinetics of the recombinant acetohydroxy acid synthase from tobacco (2002), Bull. Korean Chem. Soc., 23, 765-768.
[Carroll 1999] Carroll, N.M.; Ross, R.P.; Kelly, S.M.; Price, N.C.; Sheehan, D.; Cogan, T.M. Characterization of recombinant acetolactate synthase from Leuconostoc lactis NCW1 (1999), Enzyme Microb. Technol., 25, 61-67.
[Duggleby 2005] Duggleby, R.G. Suicide inhibition of acetohydroxyacid synthase by hydroxypyruvate (2005), J. Enzyme Inhib. Med. Chem., 20, 1-4.
[Tanaka 2003] Tanaka, Y. Properties of acetolactate synthase from sulfonylurea-resistant Scirpus juncoides Roxb. var. ohwianus T. Koyama (2003), Pestic. Biochem. Physiol., 77, 147-153.
[Kaushal 2003] Kaushal, A.; Pabbi, S.; Sharma, P. Characterization of 2,3-butanediol-forming and valine-sensitive alpha-acetolactate synthase of Enterobacter cloacae (2003), World J. Microbiol. Biotechnol., 19, 487-493.
[Elisakova 2005] Elisakova, V.; Patek, M.; Holatko, J.; Nesvera, J.; Leyval, D.; Goergen, J.L.; Delaunay, S. Feedback-resistant acetohydroxy acid synthase increases valine production in Corynebacterium glutamicum (2005), Appl. Environ. Microbiol., 71, 207-213.
[Vinogradov 2005] Vinogradov, M.; Kaplun, A.; Vyazmensky, M.; Engel, S.; Golbik, R.; Tittmann, K.; Uhlemann, K.; Meshalkina, L.; Barak, Z.; Huebner, G.; Chipman, D.M. Monitoring the acetohydroxy acid synthase reaction and related carboligations by circular dichroism spectroscopy (2005), Anal. Biochem., 342, 126-133.
[Vinogradov 2006] Vinogradov, V.; Vyazmensky, M.; Engel, S.; Belenky, I.; Kaplun, A.; Kryukov, O.; Barak, Z.; Chipman, D.M. Acetohydroxyacid synthase isozyme I from Escherichia coli has unique catalytic and regulatory properties (2006), Biochim. Biophys. Acta, 1760, 356-363.
[Wang 2007] Wang, J.G.; Xiao, Y.J.; Li, Y.H.; Ma, Y.; Li, Z.M. Identification of some novel AHAS inhibitors via molecular docking and virtual screening approach (2007), Bioorg. Med. Chem., 15, 374-380.
[Le 2005b] Le, D.T.; Choi, J. FAD-independent and herbicide-resistant mutants of tobacco acetohydroxy acid synthase (2005), Bull. Korean Chem. Soc., 26, 916-920.
[Choi 2006] Choi, K.; Noh, K.M.; Choi, J.; Park, J.; Won, H.; Kim, J.; Kim, J.; Yoon, M. Sulfonylurea is a non-competitive inhibitor of acetohydroxyacid synthase from Mycobacterium tuberculosis (2006), Bull. Korean Chem. Soc., 27, 1697-1700.
[Karim 2006] Karim, M.; Shim, M.; Kim, J.; Choi, K.; Kim, J.; Choi, J.; Yoon, M. The catalytic role of the W573 in the mobile loop of recombinant acetohydroxyacid synthase from tobacco (2006), Bull. Korean Chem. Soc., 27, 549-555.
[Chipman 2006] Chipman, D.M.; Duggleby, R.G.; Tittmann, K. Mechanisms of acetohydroxyacid synthases (2006), Curr. Opin. Chem. Biol., 10, 88.
[Choi 2005] Choi, K.J.; Yu, Y.G.; Hahn, H.G.; Choi, J.D.; Yoon, M.Y. Characterization of acetohydroxyacid synthase from Mycobacterium tuberculosis and the identification of its new inhibitor from the screening of a chemical library (2005), FEBS Lett., 579, 4903-4910.
[Li 2006] Li, Y.X.; Luo, Y.P.; Xi, Z.; Niu, C.; He, Y.Z.; Yang, G.F. Design and syntheses of novel phthalazin-1(2H)-one derivatives as acetohydroxyacid synthase inhibitors (2006), J. Agric. Food Chem., 54, 9135-9139.
[Le 2005c] Le, D.T.; Yoon, M.Y.; Kim, Y.T.; Choi, J.D. Roles of three well-conserved arginine residues in mediating the catalytic activity of tobacco acetohydroxy acid synthase (2005), J. Biochem., 138, 35-40.
[McCourt 2005] McCourt, J.A.; Duggleby, R.G. How an enzyme answers multiple-choice questions (2005), Trends Biochem. Sci., 30, 222-225.
[Choi 2007a] Choi, K.J.; Noh, K.M.; Kim, D.E.; Ha, B.H.; Kim, E.E.; Yoon, M.Y. Identification of the catalytic subunit of acetohydroxyacid synthase in Haemophilus influenzae and its potent inhibitors (2007), Arch. Biochem. Biophys., 466, 24-30.
[Choi 2007b] Choi, K.; Pham, C.N.; Jung, H.; Han, S.; Choi, J.; Kim, J.; Yoon, M. Expression of acetohydroxyacid synthase from Bacillus anthracis and its potent inhibitors (2007), Bull. Korean Chem. Soc., 28, 1109-1113.
[Yu 2007] Yu, Z.; Niu, C.; Ban, S.; Wen, X.; Xi, Z. Study on structure-activity relationship of mutation-dependent herbicide resistance acetohydroxyacid synthase through 3D-QSAR and mutation (2007), Chin. Sci. Bull., 52, 1929-1941.
[Kalme 2008] Kalme, S.; Pham, C.; Gedi, V.; Le, D.; Choi, J.; Kim, S.; Yoon, M. Inhibitors of Bacillus anthracis acetohydroxyacid synthase (2008), Enzyme Microb. Technol., 43, 270-275.
[Sohn 2008] Sohn, H.; Lee, K.S.; Ko, Y.K.; Ryu, J.W.; Woo, J.C.; Koo, D.W.; Shin, S.J.; Ahn, S.J.; Shin, A.R.; Song, C.H.; Jo, E.K.; Park, J.K.; Kim, H.J. In vitro and ex vivo activity of new derivatives of acetohydroxyacid synthase inhibitors against Mycobacterium tuberculosis and non-tuberculous mycobacteria (2008), Int. J. Antimicrob. Agents, 31, 567-571.
[He 2007] He, Y.Z.; Li, Y.X.; Zhu, X.L.; Xi, Z.; Niu, C.; Wan, J.; Zhang, L.; Yang, G.F. Rational design based on bioactive conformation analysis of pyrimidinylbenzoates as acetohydroxyacid synthase inhibitors by integrating molecular docking, CoMFA, CoMSIA, and DFT calculations (2007), J. Chem. Inf. Model., 47, 2335-2344.
[Roy 2009] Roy, K.; Paul, S. Docking and 3D-QSAR studies of acetohydroxy acid synthase inhibitor sulfonylurea derivatives (2009), J. Mol. Model., 16, 951-964.
[Kawai 2007] Kawai, K.; Kaku, K.; Izawa, N.; Shimizu, T.; Fukuda, A.; Tanaka, Y. A novel mutant acetolactate synthase gene from rice cells, which confers resistance to ALS-inhibiting herbicides (2007), J. Pestic. Sci., 32, 89-98.
[Okuzaki 2007] Okuzaki, A.; Shimizu, T.; Kaku, K.; Kawai, K.; Toriyama, K. A novel mutated acetolactate synthase gene conferring specific resistance to pyrimidinyl carboxy herbicides in rice (2007), Plant Mol. Biol., 64, 219-224.
[Duggleby 2008] Duggleby, R.G.; McCourt, J.A.; Guddat, L.W. Structure and mechanism of inhibition of plant acetohydroxyacid synthase (2008), Plant Physiol. Biochem., 46, 309-324.
[Laplante 2009] Laplante, J.; Rajcan, I.; Tardif, F.J. Multiple allelic forms of acetohydroxyacid synthase are responsible for herbicide resistance in Setaria viridis (2009), Theor. Appl. Genet., 119, 577-585.
[Uchino 2007b] Uchino, A.; Ogata, S.; Kohara, H.; Yoshida, S.; Yoshioka, T.; Watanabe, H. Molecular basis of diverse responses to acetolactate synthase-inhibiting herbicides in sulfonylurea-resistant biotypes of Schoenoplectus juncoides (2007), Weed Biol. Manag., 7, 89-96.
[Yoon 2010] Yoon, M.; Gedi, V.; Kim, J.; Park, Y.; Kim, D.; Park, E.; Choi, J. Structural and functional evaluation of three well-conserved serine residues in tobacco acetohydroxyacid synthase (2010), Biochimie, 92, 65-70.
[Lang 2011] Lang, Z.F.; Shen, J.J.; Cai, S.; Zhang, J.; He, J.; Li, S.P. Expression, characterization, and site-directed mutation of a multiple herbicide-resistant acetohydroxyacid synthase (rAHAS) from Pseudomonas sp. Lm10 (2011), Curr. Microbiol., 63, 145-150.
[Vyazmensky 2000] Vyazmensky, M.; Barak, Z.; Chipman, D.M., Eichler, J. Characterization of acetohydroxy acid synthase activity in the archaeon Haloferax volcanii (2000), Comp. Biochem. Physiol. B Biochem. Mol. Biol., 125, 205-210.
[Gokhale 2015] Gokhale, K.; Tilak, B. Mechanisms of bacterial acetohydroxyacid synthase (AHAS) and specific inhibitors of Mycobacterium tuberculosis AHAS as potential drug candidates against tuberculosis (2015), Curr. Drug Targets, 16, 689-699.
[Baig 2013] Baig, I.A.; Gedi, V.; Lee, S.C.; Koh, S.H.; Yoon, M.Y. Role of a highly conserved proline-126 in ThDP binding of Mycobacterium tuberculosis acetohydroxyacid synthase (2013), Enzyme Microb. Technol., 53, 243-249.
[Liu 2015] Liu, W.; Yuan, G.; Du, L.; Guo, W.; Li, L.; Bi, Y.; Wang, J. A novel Pro197Glu substitution in acetolactate synthase (ALS) confers broad-spectrum resistance across ALS inhibitors (2015), Pestic. Biochem. Physiol., 117, 31-38.
[Brosnan 2016] Brosnan, J.T.; Vargas, J.J.; Breeden, G.K.; Grier, L.; Aponte, R.A.; Tresch, S.; Laforest, M. A new amino acid substitution (Ala-205-Phe) in acetolactate synthase (ALS) confers broad spectrum resistance to ALS-inhibiting herbicides (2016), Planta, 243, 149-159.
[Yamato 2013] Yamato, S.; Sada, Y.; Ikeda, H. Characterization of acetolactate synthase from sulfonylurea herbicide-resistant Schoenoplectus juncoides (2013), Weed Biol. Manag., 13, 104-113.
[Wei 2017] Wei, W.; Zhou, S.; Cheng, D.; Li, Y.; Liu, J.; Xie, Y.; Li, Y.; Li, Z. Design, synthesis and herbicidal activity study of aryl 2,6-disubstituted sulfonylureas as potent acetohydroxyacid synthase inhibitors (2017), Bioorg. Med. Chem. Lett., 27, 3365-3369 .
[Gardin 2015] Gardin, J.A.; Gouzy, J.; Carrere, S.; Delye, C. ALOMYbase, a resource to investigate non-target-site-based resistance to herbicides inhibiting acetolactate-synthase (ALS) in the major grass weed Alopecurus myosuroides (black-grass) (2015), BMC Genomics, 16, 590 .
[Lv 2018] Lv, X.H.; Ren, Z.L.; Liu, H.; Li, H.D.; Li, Q.S.; Wang, L.; Zhang, L.S.; Yao, X.K.; Cao, H.Q. Design, synthesis and biological evaluation of novel pyrazole sulfonamide derivatives as potential AHAS inhibitors (2018), Chem. Pharm. Bull., 66, 358-362 .
[Lu 2015] Lu, W.; Baig, I.A.; Sun, H.J.; Cui, C.J.; Guo, R.; Jung, I.P.; Wang, D.; Dong, M.; Yoon, M.Y.; Wang, J.G. Synthesis, crystal structure and biological evaluation of substituted quinazolinone benzoates as novel antituberculosis agents targeting acetohydroxyacid synthase (2015), Eur. J. Med. Chem., 94, 298-305 .
[Garcia 2017a] Garcia, M.D.; Wang, J.G.; Lonhienne, T.; Guddat, L.W. Crystal structure of plant acetohydroxyacid synthase, the target for several commercial herbicides (2017), FEBS J., 284, 2037-2051 .
[Qu 2017] Qu, R.Y.; Yang, J.F.; Devendar, P.; Kang, W.M.; Liu, Y.C.; Chen, Q.; Niu, C.W.; Xi, Z.; Yang, G.F. Discovery of New 2-[(4,6-Dimethoxy-1,3,5-triazin-2-yl)oxy]-6-(substituted phenoxy)benzoic acids as flexible inhibitors of Arabidopsis thaliana acetohydroxyacid synthase and its P197L Mutant (2017), J. Agric. Food Chem., 65, 11170-11178 .
[Li 2018] Li, K.J.; Qu, R.Y.; Liu, Y.C.; Yang, J.F.; Devendar, P.; Chen, Q.; Niu, C.W.; Xi, Z.; Yang, G.F. Design, synthesis, and herbicidal activity of pyrimidine-biphenyl hybrids as novel acetohydroxyacid synthase inhibitors (2018), J. Agric. Food Chem., 66, 3773-3782 .
[Vercellino 2018] Vercellino, R.B.; Pandolfo, C.E.; Breccia, G.; Cantamutto, M.; Presotto, A. AHAS Trp574Leu substitution in Raphanus sativus L. screening, enzyme activity and fitness cost (2018), Pest Manag. Sci., 74, 1600-1607 .
[Scarabel 2015] Scarabel, L.; Pernin, F.; Delye, C. Occurrence, genetic control and evolution of non-target-site based resistance to herbicides inhibiting acetolactate synthase (ALS) in the dicot weed Papaver rhoeas (2015), Plant Sci., 238, 158-169 .
[Piao 2018] Piao, Z.; Wang, W.; Wei, Y.; Zonta, F.; Wan, C.; Bai, J.; Wu, S.; Wang, X.; Fang, J. Characterization of an acetohydroxy acid synthase mutant conferring tolerance to imidazolinone herbicides in rice (Oryza sativa) (2018), Planta, 247, 693-703 .
[Garcia 2017b] Garcia, M.D.; Nouwens, A.; Lonhienne, T.G.; Guddat, L.W. Comprehensive understanding of acetohydroxyacid synthase inhibition by different herbicide families (2017), Proc. Natl. Acad. Sci. USA, 114, E1091-E1100 .
[Buffon 2020] Buffon, G.; Lamb, T.I.; Lopes, M.C.B.; Sperotto, R.A.; Timmers, L.F.S.M. Push it to the limit Identification of novel amino acid changes on the acetolactate synthase enzyme of rice that putatively confer high level of tolerance to different imidazolinones (2020), Front. Bioeng. Biotechnol., 8, 73.
[Fang 2020] Fang, J.; Wan, C.; Wang, W.; Ma, L.; Wang, X.; Cheng, C.; Zhou, J.; Qiao, Y.; Wang, X. Engineering herbicide-tolerance rice expressing an acetohydroxyacid synthase with a single amino acid deletion (2020), Int. J. Mol. Sci., 21, 1265.